Ortholog: Ras-related protein Rap-2B
KEGG ortholog K07838
Symbol: RAP2B

## Functional classification
- KEGG Orthology (KO) > Brite Hierarchies > Protein families: signaling and cellular processes > Exosome
- KEGG Orthology (KO) > Brite Hierarchies > Protein families: signaling and cellular processes > GTP-binding proteins
- Exosome > Exosomal proteins > Exosomal proteins of colorectal cancer cells
- GTP-binding proteins > Small (monomeric) G-proteins > Ras Family > Rap [OT]

## Genes in model organisms
- Homo sapiens (human): RAP2B
- Mus musculus (house mouse): Rap2b
- Rattus norvegicus (rat): Rap2b
- Danio rerio (zebrafish): rap2b

## References
- Farrell FX et al. cDNA sequence of a new ras-related gene (rap2b) isolated from human platelets with sequence homology to rap2. Nucleic Acids Res 18:4281 (1990) PMID:2115998
